an (E)-alkyltryptazolone = an (Z)-alkyltryptazolone
Rhea reaction RHEA:88379

Left side:
- an (E)-alkyltryptazolone: CHEBI:747656; formula C12H7N2O2R, charge 0
Right side:
- an (Z)-alkyltryptazolone: CHEBI:747659; formula C12H7N2O2R, charge 0
Status: approved, chemically balanced.
Cross-references: MetaCyc RXN-25781
Comment: This reaction can occur spontaneously
General form of 5 reaction(s):
- (E)-ethyltryptazolone = (Z)-ethyltryptazolone (RHEA:89031)
- (E)-propyltryptazolone = (Z)-proyltryptazolone (RHEA:89283)
- (E)-butyltryptazolone = (Z)-butyltryptazolone (RHEA:89287)
- (E)-pentyltryptazolone = (Z)-pentyltryptazolone (RHEA:89291)
- (E)-heptyltryptazolone = (Z)-heptyltryptazolone (RHEA:89295)

Literature: PMID:41429352, PMID:34099916
